Srebf2 (MGI:MGI:107585)
Organism: Mus musculus
Type: Gene Ontology causal activity model

Annotated activities:
- Srebf2 has DNA binding [direct assay: PMID 11829742]
- Srebf2 has DNA-binding transcription factor activity [direct assay: PMID 12242332]
- Srebf2 has DNA-binding transcription factor activity; input Acss2 [direct assay: PMID 11739104]
- Srebf2 acts causally upstream of or within positive regulation of transcription by RNA polymerase II [sequence orthology: GO_REF:0000008]
- Srebf2 acts causally upstream of or within regulation of DNA-templated transcription [direct assay: PMID 12242332]
- Srebf2 acts causally upstream of or within cholesterol homeostasis [genetic interaction: PMID 20466882]
- Srebf2 acts causally upstream of or within positive regulation of transcription by RNA polymerase II (input Sytl4) [direct assay: PMID 16890542]
- Srebf2 has sequence-specific DNA binding [sequence orthology: GO_REF:0000008]
- Srebf2 has transcription cis-regulatory region binding; input Acss2 [direct assay: PMID 11739104]
Other statements:
- Srebf2 (located in cytoplasm) [direct assay: PMID 16100574]